MIR548A2 (Homo sapiens): relations recorded in Comparative Toxicogenomics Database

MIR548A2 is affected by herbicide [PMID 28711546].